# ANGPTL2
Organism: Homo sapiens

Complexes listed under this subunit:
1. ANGPTL2 x16 [PDB; PDB:6y41]